Equation: L-cysteinyl-[protein] + hexadecanoyl-CoA = S-hexadecanoyl-L-cysteinyl-[protein] + CoA
Left side:
- L-cysteinyl-[protein]: GENERIC:10131; reactive part L-cysteine residue (CHEBI:29950)
- hexadecanoyl-CoA [palmitoyl-CoA(4−)]: CHEBI:57379; formula C37H62N7O17P3S, charge -4; SMILES CCCCCCCCCCCCCCCC(=O)SCCNC(=O)CCNC(=O)[C@H](O)C(C)(C)COP(=O)([O-])OP(=O)([O-])OC[C@H]1O[C@@H](n2cnc3c(N)ncnc32)[C@H](O)[C@@H]1OP(=O)([O-])[O-]
Right side:
- S-hexadecanoyl-L-cysteinyl-[protein]: GENERIC:11032; reactive part S-hexadecanoyl-L-cysteine residue (CHEBI:74151)
- CoA [coenzyme A(4−)]: CHEBI:57287; formula C21H32N7O16P3S, charge -4; SMILES CC(C)(COP(=O)([O-])OP(=O)([O-])OC[C@H]1O[C@@H](n2cnc3c(N)ncnc32)[C@H](O)[C@@H]1OP(=O)([O-])[O-])[C@@H](O)C(=O)NCCC(=O)NCCS
Reaction SMILES (left to right): *N[C@@H](CS)C(*)=O.CCCCCCCCCCCCCCCC(=O)SCCNC(=O)CCNC(=O)[C@H](O)C(C)(C)COP(=O)([O-])OP(=O)([O-])OC[C@H]1O[C@@H](N2C=NC3=C2N=CN=C3N)[C@H](O)[C@@H]1OP(=O)([O-])[O-]>>*N[C@@H](CSC(=O)CCCCCCCCCCCCCCC)C(*)=O.CC(C)(COP(=O)([O-])OP(=O)([O-])OC[C@H]1O[C@@H](N2C=NC3=C2N=CN=C3N)[C@H](O)[C@@H]1OP(=O)([O-])[O-])[C@@H](O)C(=O)NCCC(=O)NCCS
Status: approved, chemically balanced.
Specific form of: L-cysteinyl-[protein] + an acyl-CoA = an S-acyl-L-cysteinyl-[protein] + CoA (RHEA:63372)
General form of 1 reaction(s):
- L-cysteinyl-[myelin proteolipid protein] + hexadecanoyl-CoA = S-hexadecanoyl-L-cysteinyl-[myelin proteolipid protein] + CoA (RHEA:67388)

Enzymes curated in Swiss-Prot (236 proteins, 39 organisms):
- Danio rerio (Zebrafish) (Brachydanio rerio): zdhhc15a (A0A0R4IDP3; physiological direction left-to-right; by similarity); zdhhc16b (A0A0R4IF99; by similarity); zdhhc8b (A2CEX1; physiological direction left-to-right; by similarity); zdhhc17 (A5WVX9; by similarity); zdhhc12a (B0S5D5; physiological direction left-to-right; by similarity); zdhhc21 (B1H1H3; physiological direction left-to-right; by similarity); zdhhc16a (B8A4F0; by similarity); zdhhc11 (E7EZI4; physiological direction left-to-right; by similarity); zdhhc12b (E7F021; physiological direction left-to-right; by similarity); zdhhc1 (E7F4Z4; physiological direction left-to-right; by similarity); zdhhc20b (E7F587; physiological direction left-to-right; by similarity); zdhhc6 (E7F6D7; physiological direction left-to-right; by similarity); zdhhc5b (E7FBS9; physiological direction left-to-right; by similarity); zdhhc18a (E7FH11; physiological direction left-to-right; by similarity); zdhhc14 (E9QCD3; physiological direction left-to-right; by similarity); zdhhc20a (F1Q7H8; physiological direction left-to-right; by similarity); zdhhc4 (F1QAM1; physiological direction left-to-right; by similarity); zdhhc24 (F1QGD2; physiological direction left-to-right; curator inference); zdhhc23a (F1QHM7; physiological direction left-to-right; by similarity); zdhhc23b (F1QX91; physiological direction left-to-right; by similarity); zdhhc15b (F1QXD3; physiological direction left-to-right; experimental; PMID:29326245); zdhhc9 (F1R013; physiological direction left-to-right; by similarity); zdhhc3a (F1RE57; physiological direction left-to-right; curator inference; PMID:28167757); zdhhc5a (Q2THW0; physiological direction left-to-right; by similarity); zdhhc2 (Q5BLG4; physiological direction left-to-right; by similarity); zdhhc7 (Q6DHI1; physiological direction left-to-right; curator inference; PMID:28167757); zdhhc18b (Q7ZVN4; physiological direction left-to-right; by similarity); zdhhc22 (X1WBB5; physiological direction left-to-right; by similarity)
- Drosophila melanogaster (Fruit fly): app (A2VEY9; experimental; PMID:27692068); GABPI (Q9VQK9; by sequence model); Hip14 (Q9VUW9; by sequence model); Zdhhc8 (Q9W345; physiological direction left-to-right; by similarity)
- Homo sapiens (Human): ZDHHC11B (P0C7U3; physiological direction left-to-right; by similarity); GLUL (P15104; curator inference; PMID:30158707); ZDHHC20 (Q5W0Z9; physiological direction left-to-right; experimental; PMID:29326245, PMID:33219126, PMID:34599882, PMID:41109928); ZDHHC24 (Q6UX98; physiological direction left-to-right; curator inference); ZDHHC13 (Q8IUH4; physiological direction left-to-right; by similarity); ZDHHC17 (Q8IUH5; experimental; PMID:15489887, PMID:15603740, PMID:24705354, PMID:27911442, PMID:28757145); ZDHHC21 (Q8IVQ6; physiological direction left-to-right; curator inference; PMID:22031296); ZDHHC23 (Q8IYP9; physiological direction left-to-right; experimental; PMID:22399288); ZDHHC14 (Q8IZN3; physiological direction left-to-right; curator inference; PMID:27481942); ZDHHC22 (Q8N966; physiological direction left-to-right; experimental; PMID:22399288); ZDHHC1 (Q8WTX9; physiological direction left-to-right; experimental; PMID:39173637); ZDHHC19 (Q8WVZ1; physiological direction left-to-right; experimental; PMID:20074548, PMID:37802024); ZDHHC16 (Q969W1; experimental; PMID:28826475); ZDHHC12 (Q96GR4; physiological direction left-to-right; experimental; PMID:36586411); ZDHHC15 (Q96MV8; physiological direction left-to-right; experimental; PMID:18817523); ZDHHC5 (Q9C0B5; physiological direction left-to-right; experimental; PMID:29185452, PMID:31402609, PMID:31649195, PMID:34293401, PMID:38530158, PMID:38599239); ZDHHC6 (Q9H6R6; physiological direction left-to-right; curator inference; PMID:22314232); ZDHHC11 (Q9H8X9; physiological direction left-to-right; by similarity); ZDHHC4 (Q9NPG8; physiological direction left-to-right; experimental; PMID:35606353, PMID:38016475, PMID:26535572); ZDHHC18 (Q9NUE0; physiological direction left-to-right; experimental; PMID:23034182, PMID:27481942, PMID:35438208); ZDHHC7 (Q9NXF8; physiological direction left-to-right; experimental; PMID:22031296, PMID:25301068, PMID:27380321, PMID:28196865); ZDHHC3 (Q9NYG2; physiological direction left-to-right; experimental; PMID:21926431, PMID:23034182, PMID:38169466, PMID:35893977); ZDHHC2 (Q9UIJ5; physiological direction left-to-right; experimental; PMID:23793055); ZDHHC8 (Q9ULC8; physiological direction left-to-right; experimental; PMID:34599882, PMID:19556522, PMID:23034182); ZDHHC9 (Q9Y397; physiological direction left-to-right; experimental; PMID:16000296, PMID:34599882, PMID:37802025, PMID:38530158, PMID:38599239)
- Mus musculus (Mouse): Zdhhc22 (A0PK84; physiological direction left-to-right; by similarity); Glul (P15105; by similarity); Zdhhc2 (P59267; physiological direction left-to-right; curator inference; PMID:28167757); Zdhhc9 (P59268; physiological direction left-to-right; by similarity); Zdhhc11 (Q14AK4; physiological direction left-to-right; experimental; PMID:23687301); Zdhhc20 (Q5Y5T1; physiological direction left-to-right; curator inference; PMID:15603741); Zdhhc18 (Q5Y5T2; physiological direction left-to-right; curator inference; PMID:15603741); Zdhhc23 (Q5Y5T3; physiological direction left-to-right; by similarity); Zdhhc8 (Q5Y5T5; physiological direction left-to-right; by similarity); Zdhhc24 (Q6IR37; physiological direction left-to-right; curator inference); Zdhhc17 (Q80TN5; physiological direction left-to-right; experimental; PMID:15489887, PMID:15603741, PMID:25253725); Zdhhc19 (Q810M5; physiological direction left-to-right; curator inference; PMID:40030029); Zdhhc15 (Q8BGJ0; physiological direction left-to-right; experimental; PMID:15603741); Zdhhc14 (Q8BQQ1; physiological direction left-to-right; by similarity); Zdhhc1 (Q8R0N9; physiological direction left-to-right; experimental; PMID:23687301, PMID:39173637); Zdhhc3 (Q8R173; physiological direction left-to-right; experimental; PMID:15229235, PMID:16129400, PMID:19001095, PMID:23793055, PMID:26487721, PMID:39327467); Zdhhc12 (Q8VC90; physiological direction left-to-right; curator inference; PMID:25025157); Zdhhc5 (Q8VDZ4; physiological direction left-to-right; experimental; PMID:22081607, PMID:24562000, PMID:30605677, PMID:39471814); Zdhhc7 (Q91WU6; physiological direction left-to-right; experimental; PMID:15603741, PMID:18596047, PMID:19001095, PMID:23687301, PMID:25253725, PMID:28057756, PMID:38538834); Zdhhc6 (Q9CPV7; physiological direction left-to-right; by similarity); Zdhhc13 (Q9CWU2; physiological direction left-to-right; experimental; PMID:19299482, PMID:20548961); Zdhhc21 (Q9D270; physiological direction left-to-right; experimental; PMID:19956733, PMID:26715683, PMID:27653213); Zdhhc4 (Q9D6H5; physiological direction left-to-right; by similarity); Zdhhc16 (Q9ESG8; experimental; PMID:26644582)
- Oryza sativa subsp. japonica (Rice): DHHC9 (Q10L01; physiological direction left-to-right; experimental; PMID:38180963)
- Saccharomyces cerevisiae (strain ATCC 204508 / S288c) (Baker's yeast): AKR1 (P39010); PFA3 (P42836; experimental; PMID:16186255); PFA5 (Q03289); SWF1 (Q04629); ERF2 (Q06551; by similarity); PFA4 (Q12006; by sequence model); AKR2 (Q12013)
- Acomys cahirinus (Cairo spiny mouse): GLUL (Q9QY94; by similarity)
- Arabidopsis thaliana (Mouse-ear cress): PAT01 (B3DN87); PAT02 (O80685); PAT07 (Q0WQK2); PAT17 (Q3EBC2); PAT23 (Q3EC11); PAT15 (Q500Z2); PAT24 (Q52T38; curator inference; PMID:35644016); PAT12 (Q5M757); PAT03 (Q5PNZ1); PAT21 (Q6DR03); PAT10 (Q7XA86); PAT19 (Q8L5Y5); PAT14 (Q8VYP5); PAT09 (Q8VYS8); PAT16 (Q93VV0); PAT13 (Q94C49); PAT22 (Q9C533); PAT06 (Q9FLM3); PAT20 (Q9LIE4); PAT11 (Q9LIH7); PAT18 (Q9M115); PAT04 (Q9M1K5); PAT05 (Q9M306); PAT08 (Q9SB58)
- Aspergillus fumigatus (strain ATCC MYA-4609 / CBS 101355 / FGSC A1100 / Af293) (Neosartorya fumigata): pfa4 (Q4WC37; by sequence model); swf1 (Q4WN54); pfa5 (Q4WUK1); erf2 (Q4WWN2; by similarity); pfa3 (Q4WZL8); akr1 (Q4X251)
- Aspergillus nidulans (strain FGSC A4 / ATCC 38163 / CBS 112.46 / NRRL 194 / M139) (Emericella nidulans): pfa3 (C8VCL4); akr1 (Q5B0V6); erf2 (Q5B3W7; by similarity); pfa5 (Q5B433); swf1 (Q5BC23); pfa4 (Q5BD15; by sequence model)
- Aspergillus oryzae (strain ATCC 42149 / RIB 40) (Yellow koji mold): akr1 (Q7Z8U2)
- Bos taurus (Bovine): ZDHHC21 (A2VDT6; physiological direction left-to-right; by similarity); ZDHHC5 (E1BLT8; physiological direction left-to-right; by similarity); GLUL (P15103; by similarity); ZDHHC20 (Q0VC89; physiological direction left-to-right; by similarity); ZDHHC6 (Q2HJ95; physiological direction left-to-right; by similarity); ZDHHC16 (Q58CU4; by similarity); ZDHHC9 (Q58DA8; physiological direction left-to-right; by similarity); ZDHHC4 (Q58DT3; physiological direction left-to-right; by similarity)
- Caenorhabditis elegans: spe-10 (Q5FC64; by sequence model)
- Candida albicans (strain SC5314 / ATCC MYA-2876) (Yeast): PFA5 (Q59NR8); ERF2 (Q59QL0; by similarity); SWF1 (Q5A861); PFA3 (Q5ADN9); PFA4 (Q5AGV7; by sequence model); AKR1 (Q5AL27)
- Candida glabrata (strain ATCC 2001 / BCRC 20586 / JCM 3761 / NBRC 0622 / NRRL Y-65 / CBS 138) (Yeast) (Nakaseomyces glabratus): AKR1 (Q6FJ70); PFA5 (Q6FMP5); ERF2 (Q6FSS4; by similarity); PFA4 (Q6FVE6; by sequence model); PFA3 (Q6FW70); SWF1 (Q6FXC6)
- Canis lupus familiaris (Dog) (Canis familiaris): ZDHHC8 (Q2THW8; physiological direction left-to-right; by similarity); ZDHHC5 (Q2THW9; physiological direction left-to-right; by similarity); GLUL (Q8HZM5; by similarity)
- Cricetulus griseus (Chinese hamster) (Cricetulus barabensis griseus): GLUL (P04773; by similarity)
- Cryptococcus deneoformans (strain B-3501A) (Cryptococcus neoformans var. neoformans serotype D): AKR1 (P0CS67); PFA4 (P0CS69; by sequence model)
- Cryptococcus deneoformans (strain JEC21 / ATCC MYA-565) (Cryptococcus neoformans var. neoformans serotype D): AKR1 (P0CS66); PFA4 (P0CS68; by sequence model)
- Cryptococcus neoformans (strain H99 / ATCC 208821 / CBS 10515 / FGSC 9487) (Cryptococcus neoformans var. grubii serotype A): PFA4 (J9VJ99; by sequence model)
- Debaryomyces hansenii (strain ATCC 36239 / CBS 767 / BCRC 21394 / JCM 1990 / NBRC 0083 / IGC 2968) (Yeast) (Torulaspora hansenii): ERF2 (Q6BHT4; by similarity); PFA4 (Q6BLY8; by sequence model); PFA3 (Q6BMV2); SWF1 (Q6BP23); AKR1 (Q6BP80); PFA5 (Q6BP97)
- Dictyostelium discoideum (Social amoeba): DDB_G0280329 (Q54VH7); DDB_G0276997 (Q550R7); DDB_G0276017 (Q552M6); DDB_G0275097 (Q554E7); DDB_G0274251 (Q555N7); DDB_G0273477 (Q557H5); DDB_G0274739 (Q86A83); DDB_G0275149 (Q8T2Q0)
- Eremothecium gossypii (strain ATCC 10895 / CBS 109.51 / FGSC 9923 / NRRL Y-1056) (Yeast) (Ashbya gossypii): SWF1 (Q74ZZ2); ERF2 (Q750R7; by similarity); AKR1 (Q755Y0); PFA3 (Q75AW7); PFA4 (Q75CB4; by sequence model); PFA5 (Q75D19)
- Gibberella zeae (strain ATCC MYA-4620 / CBS 123657 / FGSC 9075 / NRRL 31084 / PH-1) (Wheat head blight fungus) (Fusarium graminearum): PFA5 (Q4I1J3); ERF2 (Q4I2M7; by similarity); AKR1 (Q4I8B6); PFA3 (Q4IA62); PFA4 (Q4IMZ7; by sequence model)
- Kluyveromyces lactis (strain ATCC 8585 / CBS 2359 / DSM 70799 / NBRC 1267 / NRRL Y-1140 / WM37) (Yeast) (Candida sphaerica): SWF1 (Q6CJC5); PFA3 (Q6CPU8); ERF2 (Q6CQB5; by similarity); PFA5 (Q6CRV3); PFA4 (Q6CUB5; by sequence model); AKR1 (Q875M2)
- Lachancea kluyveri (strain ATCC 58438 / CBS 3082 / BCRC 21498 / NBRC 1685 / JCM 7257 / NCYC 543 / NRRL Y-12651) (Yeast) (Saccharomyces kluyveri): AKR1 (Q875S9)
- Macaca fascicularis (Crab-eating macaque) (Cynomolgus monkey): ZDHHC13 (Q4R690; physiological direction left-to-right; by similarity); ZDHHC16 (Q4R7E2; by similarity); GLUL (Q4R7U3; by similarity)
- Mortierella alpina (Oleaginous fungus) (Mortierella renispora): (Q9UVH3)
- Mycosarcoma maydis (Corn smut fungus) (Ustilago maydis): AKR1 (Q4P6L3); PFA4 (Q4PE27; by sequence model)
- Naumovozyma castellii (Yeast) (Saccharomyces castellii): AKR1 (Q876A6)
- Neurospora crassa (strain ATCC 24698 / 74-OR23-1A / CBS 708.71 / DSM 1257 / FGSC 987): swf-1 (Q7RWM9); ptr-1 (Q7S3M5); ptr-3 (Q7S7C5); ptr-4 (Q7SCY6; by sequence model); ptr-2 (Q7SFL7; by similarity)
- Pan troglodytes (Chimpanzee): ZDHHC8 (Q2THX0; physiological direction left-to-right; by similarity); ZDHHC5 (Q2THX1; physiological direction left-to-right; by similarity)
- Pongo abelii (Sumatran orangutan) (Pongo pygmaeus abelii): ZDHHC13 (Q5NVB9; physiological direction left-to-right; by similarity); ZDHHC9 (Q5R5J8; physiological direction left-to-right; by similarity); ZDHHC5 (Q5R838; physiological direction left-to-right; by similarity); ZDHHC21 (Q5RB84; physiological direction left-to-right; by similarity); ZDHHC6 (Q5REH2; physiological direction left-to-right; by similarity)
- Rattus norvegicus (Rat): Zdhhc17 (E9PTT0; by similarity); Glul (P09606; by similarity); Zdhhc24 (Q2TGI5; physiological direction left-to-right; curator inference); Zdhhc22 (Q2TGI8; physiological direction left-to-right; by similarity); Zdhhc18 (Q2TGJ1; physiological direction left-to-right; by similarity); Zdhhc15 (Q2TGJ4; physiological direction left-to-right; curator inference; PMID:31189538); Zdhhc3 (Q2TGK3; physiological direction left-to-right; by similarity); Zdhhc5 (Q2THW7; physiological direction left-to-right; by similarity); Zdhhc4 (Q5FVR1; physiological direction left-to-right; by similarity); Zdhhc12 (Q6DGF5; physiological direction left-to-right; by similarity); Zdhhc23 (Q76IC6; physiological direction left-to-right; by similarity); Zdhhc7 (Q923G5; physiological direction left-to-right; by similarity); Zdhhc2 (Q9JKR5; physiological direction left-to-right; by similarity)
- Saccharomyces uvarum (strain ATCC 76518 / CBS 7001 / CLIB 283 / NBRC 10550 / MCYC 623 / NCYC 2669 / NRRL Y-11845) (Yeast) (Saccharomyces bayanus var. uvarum): AKR2 (Q876L4); AKR1 (Q876L5)
- Schizosaccharomyces pombe (strain 972 / ATCC 24843) (Fission yeast): pfa3 (O14345; by similarity); swf1 (O60069); erf2 (O74384; curator inference; PMID:23843742); akr1 (Q09701); pfa-5 (Q9C0W9)
- Sus scrofa (Pig): GLUL (P46410; by similarity)
- Xenopus laevis (African clawed frog): zdhhc15 (Q5FWL7; by similarity)
- Yarrowia lipolytica (strain CLIB 122 / E 150) (Yeast) (Candida lipolytica): PFA3 (Q6C4W5); AKR1 (Q6C520); PFA5 (Q6C7D1); PFA4 (Q6C7Q0; by sequence model); ERF2 (Q6C890; by similarity); SWF1 (Q6CG20)

Literature: PMID:22968831, PMID:22247542, PMID:12681491

Enzyme classification: EC 2.3.1.225, protein S-acyltransferase
Gene Ontology function: GO:0019706 protein-cysteine S-palmitoyltransferase activity
Cross-references: KEGG R10484; MetaCyc RXN-14554
Rhea entry RHEA:36683.
